Curated chemical-gene interactions, Comparative Toxicogenomics Database (part 58 of 110)
Organism: Homo sapiens

- [NOG protein co-treated with Phenylmercuric Acetate co-treated with the compound co-treated with 4-(5-benzo(1,3)dioxol-5-yl-4-pyridin-2-yl-1H-imidazol-2-yl)benzamide] results in increased expression of MMP2 mRNA (PMID 27188386)
- [NOG protein co-treated with trichostatin A co-treated with the compound co-treated with 4-(5-benzo(1,3)dioxol-5-yl-4-pyridin-2-yl-1H-imidazol-2-yl)benzamide] results in increased expression of MMP2 mRNA (PMID 27188386)
- [NOG protein co-treated with Valproic Acid co-treated with the compound co-treated with 4-(5-benzo(1,3)dioxol-5-yl-4-pyridin-2-yl-1H-imidazol-2-yl)benzamide] results in increased expression of MMP2 mRNA (PMID 27188386)
- [NOG protein co-treated with entinostat co-treated with the compound co-treated with 4-(5-benzo(1,3)dioxol-5-yl-4-pyridin-2-yl-1H-imidazol-2-yl)benzamide] results in increased expression of MMP25 mRNA (PMID 27188386)
- the compound inhibits the reaction [Berberine inhibits the reaction [Lipopolysaccharides results in increased expression of MMP3 mRNA]] (PMID 40010574)
- the compound inhibits the reaction [Berberine inhibits the reaction [Lipopolysaccharides results in increased expression of MMP3 protein]] (PMID 40010574)
- [NOG protein co-treated with Phenylmercuric Acetate co-treated with the compound co-treated with 4-(5-benzo(1,3)dioxol-5-yl-4-pyridin-2-yl-1H-imidazol-2-yl)benzamide] results in increased expression of MMRN1 mRNA (PMID 27188386)
- [NOG protein co-treated with trichostatin A co-treated with the compound co-treated with 4-(5-benzo(1,3)dioxol-5-yl-4-pyridin-2-yl-1H-imidazol-2-yl)benzamide] results in increased expression of MMRN1 mRNA (PMID 27188386)
- [NOG protein co-treated with Valproic Acid co-treated with the compound co-treated with 4-(5-benzo(1,3)dioxol-5-yl-4-pyridin-2-yl-1H-imidazol-2-yl)benzamide] results in increased expression of MMRN1 mRNA (PMID 27188386)
- [NOG protein co-treated with methylmercuric chloride co-treated with the compound co-treated with 4-(5-benzo(1,3)dioxol-5-yl-4-pyridin-2-yl-1H-imidazol-2-yl)benzamide] results in increased expression of MN1 mRNA (PMID 27188386)
- [NOG protein co-treated with Valproic Acid co-treated with the compound co-treated with 4-(5-benzo(1,3)dioxol-5-yl-4-pyridin-2-yl-1H-imidazol-2-yl)benzamide] results in increased expression of MN1 mRNA (PMID 27188386)
- [NOG protein co-treated with Phenylmercuric Acetate co-treated with the compound co-treated with 4-(5-benzo(1,3)dioxol-5-yl-4-pyridin-2-yl-1H-imidazol-2-yl)benzamide] results in decreased expression of MND1 mRNA (PMID 27188386)
- [NOG protein co-treated with trichostatin A co-treated with the compound co-treated with 4-(5-benzo(1,3)dioxol-5-yl-4-pyridin-2-yl-1H-imidazol-2-yl)benzamide] results in decreased expression of MND1 mRNA (PMID 27188386)
- [NOG protein co-treated with entinostat co-treated with the compound co-treated with 4-(5-benzo(1,3)dioxol-5-yl-4-pyridin-2-yl-1H-imidazol-2-yl)benzamide] results in increased expression of MNS1 mRNA (PMID 27188386)
- [NOG protein co-treated with trichostatin A co-treated with the compound co-treated with 4-(5-benzo(1,3)dioxol-5-yl-4-pyridin-2-yl-1H-imidazol-2-yl)benzamide] results in increased expression of MNS1 mRNA (PMID 27188386)
- [NOG protein co-treated with Valproic Acid co-treated with the compound co-treated with 4-(5-benzo(1,3)dioxol-5-yl-4-pyridin-2-yl-1H-imidazol-2-yl)benzamide] results in increased expression of MNS1 mRNA (PMID 27188386)
- [NOG protein co-treated with Vorinostat co-treated with the compound co-treated with 4-(5-benzo(1,3)dioxol-5-yl-4-pyridin-2-yl-1H-imidazol-2-yl)benzamide] results in increased expression of MNS1 mRNA (PMID 27188386)
- [NOG protein co-treated with mercuric bromide co-treated with the compound co-treated with 4-(5-benzo(1,3)dioxol-5-yl-4-pyridin-2-yl-1H-imidazol-2-yl)benzamide] results in increased expression of MNX1 mRNA (PMID 27188386)
- [NOG protein co-treated with Panobinostat co-treated with the compound co-treated with 4-(5-benzo(1,3)dioxol-5-yl-4-pyridin-2-yl-1H-imidazol-2-yl)benzamide] results in increased expression of MNX1 mRNA (PMID 27188386)
- [NOG protein co-treated with p-Chloromercuribenzoic Acid co-treated with the compound co-treated with 4-(5-benzo(1,3)dioxol-5-yl-4-pyridin-2-yl-1H-imidazol-2-yl)benzamide] results in increased expression of MNX1 mRNA (PMID 27188386)
- [NOG protein co-treated with Valproic Acid co-treated with the compound co-treated with 4-(5-benzo(1,3)dioxol-5-yl-4-pyridin-2-yl-1H-imidazol-2-yl)benzamide] results in increased expression of MNX1 mRNA (PMID 27188386)
- [NOG protein co-treated with trichostatin A co-treated with the compound co-treated with 4-(5-benzo(1,3)dioxol-5-yl-4-pyridin-2-yl-1H-imidazol-2-yl)benzamide] results in decreased expression of MOB1A mRNA (PMID 27188386)
- [NOG protein co-treated with entinostat co-treated with the compound co-treated with 4-(5-benzo(1,3)dioxol-5-yl-4-pyridin-2-yl-1H-imidazol-2-yl)benzamide] results in decreased expression of MOB3B mRNA (PMID 27188386)
- [NOG protein co-treated with trichostatin A co-treated with the compound co-treated with 4-(5-benzo(1,3)dioxol-5-yl-4-pyridin-2-yl-1H-imidazol-2-yl)benzamide] results in decreased expression of MOB3B mRNA (PMID 27188386)
- [NOG protein co-treated with entinostat co-treated with the compound co-treated with 4-(5-benzo(1,3)dioxol-5-yl-4-pyridin-2-yl-1H-imidazol-2-yl)benzamide] results in increased expression of MOCOS mRNA (PMID 27188386)
- [NOG protein co-treated with Phenylmercuric Acetate co-treated with the compound co-treated with 4-(5-benzo(1,3)dioxol-5-yl-4-pyridin-2-yl-1H-imidazol-2-yl)benzamide] results in increased expression of MOCOS mRNA (PMID 27188386)
- [NOG protein co-treated with Valproic Acid co-treated with the compound co-treated with 4-(5-benzo(1,3)dioxol-5-yl-4-pyridin-2-yl-1H-imidazol-2-yl)benzamide] results in increased expression of MOCOS mRNA (PMID 27188386)
- [NOG protein co-treated with Phenylmercuric Acetate co-treated with the compound co-treated with 4-(5-benzo(1,3)dioxol-5-yl-4-pyridin-2-yl-1H-imidazol-2-yl)benzamide] results in increased expression of MORC4 mRNA (PMID 27188386)
- [NOG protein co-treated with Valproic Acid co-treated with the compound co-treated with 4-(5-benzo(1,3)dioxol-5-yl-4-pyridin-2-yl-1H-imidazol-2-yl)benzamide] results in increased expression of MORC4 mRNA (PMID 27188386)
- [NOG protein co-treated with Valproic Acid co-treated with the compound co-treated with 4-(5-benzo(1,3)dioxol-5-yl-4-pyridin-2-yl-1H-imidazol-2-yl)benzamide] results in decreased expression of MORF4L2-AS1 mRNA (PMID 27188386)
- [NOG protein co-treated with Valproic Acid co-treated with the compound co-treated with 4-(5-benzo(1,3)dioxol-5-yl-4-pyridin-2-yl-1H-imidazol-2-yl)benzamide] results in increased expression of MORN3 mRNA (PMID 27188386)
- [NOG protein co-treated with Phenylmercuric Acetate co-treated with the compound co-treated with 4-(5-benzo(1,3)dioxol-5-yl-4-pyridin-2-yl-1H-imidazol-2-yl)benzamide] results in decreased expression of MORN4 mRNA (PMID 27188386)
- [NOG protein co-treated with Valproic Acid co-treated with the compound co-treated with 4-(5-benzo(1,3)dioxol-5-yl-4-pyridin-2-yl-1H-imidazol-2-yl)benzamide] results in decreased expression of MORN4 mRNA (PMID 27188386)
- [NOG protein co-treated with trichostatin A co-treated with the compound co-treated with 4-(5-benzo(1,3)dioxol-5-yl-4-pyridin-2-yl-1H-imidazol-2-yl)benzamide] results in decreased expression of MOSMO mRNA (PMID 27188386)
- [NOG protein co-treated with Valproic Acid co-treated with the compound co-treated with 4-(5-benzo(1,3)dioxol-5-yl-4-pyridin-2-yl-1H-imidazol-2-yl)benzamide] results in decreased expression of MOSMO mRNA (PMID 27188386)
- [NOG protein co-treated with Phenylmercuric Acetate co-treated with the compound co-treated with 4-(5-benzo(1,3)dioxol-5-yl-4-pyridin-2-yl-1H-imidazol-2-yl)benzamide] results in increased expression of MOSPD1 mRNA (PMID 27188386)
- [NOG protein co-treated with trichostatin A co-treated with the compound co-treated with 4-(5-benzo(1,3)dioxol-5-yl-4-pyridin-2-yl-1H-imidazol-2-yl)benzamide] results in decreased expression of MOV10 mRNA (PMID 27188386)
- [NOG protein co-treated with Valproic Acid co-treated with the compound co-treated with 4-(5-benzo(1,3)dioxol-5-yl-4-pyridin-2-yl-1H-imidazol-2-yl)benzamide] results in decreased expression of MOV10 mRNA (PMID 27188386)
- [NOG protein co-treated with Valproic Acid co-treated with the compound co-treated with 4-(5-benzo(1,3)dioxol-5-yl-4-pyridin-2-yl-1H-imidazol-2-yl)benzamide] results in increased expression of MOXD1 mRNA (PMID 27188386)
- [NOG protein co-treated with Phenylmercuric Acetate co-treated with the compound co-treated with 4-(5-benzo(1,3)dioxol-5-yl-4-pyridin-2-yl-1H-imidazol-2-yl)benzamide] results in increased expression of MPC1 mRNA (PMID 27188386)
- [NOG protein co-treated with Valproic Acid co-treated with the compound co-treated with 4-(5-benzo(1,3)dioxol-5-yl-4-pyridin-2-yl-1H-imidazol-2-yl)benzamide] results in increased expression of MPC1 mRNA (PMID 27188386)
- [NOG protein co-treated with Phenylmercuric Acetate co-treated with the compound co-treated with 4-(5-benzo(1,3)dioxol-5-yl-4-pyridin-2-yl-1H-imidazol-2-yl)benzamide] results in increased expression of MPC2 mRNA (PMID 27188386)
- [NOG protein co-treated with p-Chloromercuribenzoic Acid co-treated with the compound co-treated with 4-(5-benzo(1,3)dioxol-5-yl-4-pyridin-2-yl-1H-imidazol-2-yl)benzamide] results in increased expression of MPHOSPH8 mRNA (PMID 27188386)
- [NOG protein co-treated with Phenylmercuric Acetate co-treated with the compound co-treated with 4-(5-benzo(1,3)dioxol-5-yl-4-pyridin-2-yl-1H-imidazol-2-yl)benzamide] results in decreased expression of MPHOSPH9 mRNA (PMID 27188386)
- [NOG protein co-treated with Valproic Acid co-treated with the compound co-treated with 4-(5-benzo(1,3)dioxol-5-yl-4-pyridin-2-yl-1H-imidazol-2-yl)benzamide] results in decreased expression of MPHOSPH9 mRNA (PMID 27188386)
- [NOG protein co-treated with p-Chloromercuribenzoic Acid co-treated with the compound co-treated with 4-(5-benzo(1,3)dioxol-5-yl-4-pyridin-2-yl-1H-imidazol-2-yl)benzamide] results in decreased expression of MPI mRNA (PMID 27188386)
- [NOG protein co-treated with Phenylmercuric Acetate co-treated with the compound co-treated with 4-(5-benzo(1,3)dioxol-5-yl-4-pyridin-2-yl-1H-imidazol-2-yl)benzamide] results in decreased expression of MPI mRNA (PMID 27188386)
- [NOG protein co-treated with Phenylmercuric Acetate co-treated with the compound co-treated with 4-(5-benzo(1,3)dioxol-5-yl-4-pyridin-2-yl-1H-imidazol-2-yl)benzamide] results in increased expression of MPP1 mRNA (PMID 27188386)
- [NOG protein co-treated with Valproic Acid co-treated with the compound co-treated with 4-(5-benzo(1,3)dioxol-5-yl-4-pyridin-2-yl-1H-imidazol-2-yl)benzamide] results in increased expression of MPP1 mRNA (PMID 27188386)
- [NOG protein co-treated with Phenylmercuric Acetate co-treated with the compound co-treated with 4-(5-benzo(1,3)dioxol-5-yl-4-pyridin-2-yl-1H-imidazol-2-yl)benzamide] results in decreased expression of MPP2 mRNA (PMID 27188386)
- [NOG protein co-treated with belinostat co-treated with the compound co-treated with 4-(5-benzo(1,3)dioxol-5-yl-4-pyridin-2-yl-1H-imidazol-2-yl)benzamide] results in decreased expression of MPPED2 mRNA (PMID 27188386)
- [NOG protein co-treated with entinostat co-treated with the compound co-treated with 4-(5-benzo(1,3)dioxol-5-yl-4-pyridin-2-yl-1H-imidazol-2-yl)benzamide] results in decreased expression of MPPED2 mRNA (PMID 27188386)
- [NOG protein co-treated with Panobinostat co-treated with the compound co-treated with 4-(5-benzo(1,3)dioxol-5-yl-4-pyridin-2-yl-1H-imidazol-2-yl)benzamide] results in decreased expression of MPPED2 mRNA (PMID 27188386)
- [NOG protein co-treated with trichostatin A co-treated with the compound co-treated with 4-(5-benzo(1,3)dioxol-5-yl-4-pyridin-2-yl-1H-imidazol-2-yl)benzamide] results in increased expression of MPRIP mRNA (PMID 27188386)
- [NOG protein co-treated with Valproic Acid co-treated with the compound co-treated with 4-(5-benzo(1,3)dioxol-5-yl-4-pyridin-2-yl-1H-imidazol-2-yl)benzamide] results in increased expression of MPRIP mRNA (PMID 27188386)
- [NOG protein co-treated with Panobinostat co-treated with the compound co-treated with 4-(5-benzo(1,3)dioxol-5-yl-4-pyridin-2-yl-1H-imidazol-2-yl)benzamide] results in increased expression of MPZ mRNA (PMID 27188386)
- [NOG protein co-treated with trichostatin A co-treated with the compound co-treated with 4-(5-benzo(1,3)dioxol-5-yl-4-pyridin-2-yl-1H-imidazol-2-yl)benzamide] results in increased expression of MPZ mRNA (PMID 27188386)
- [NOG protein co-treated with Valproic Acid co-treated with the compound co-treated with 4-(5-benzo(1,3)dioxol-5-yl-4-pyridin-2-yl-1H-imidazol-2-yl)benzamide] results in increased expression of MPZ mRNA (PMID 27188386)
- [NOG protein co-treated with Vorinostat co-treated with the compound co-treated with 4-(5-benzo(1,3)dioxol-5-yl-4-pyridin-2-yl-1H-imidazol-2-yl)benzamide] results in increased expression of MPZ mRNA (PMID 27188386)
- [NOG protein co-treated with Phenylmercuric Acetate co-treated with the compound co-treated with 4-(5-benzo(1,3)dioxol-5-yl-4-pyridin-2-yl-1H-imidazol-2-yl)benzamide] results in increased expression of MPZL1 mRNA (PMID 27188386)
- [NOG protein co-treated with Valproic Acid co-treated with the compound co-treated with 4-(5-benzo(1,3)dioxol-5-yl-4-pyridin-2-yl-1H-imidazol-2-yl)benzamide] results in increased expression of MPZL1 mRNA (PMID 27188386)
- [NOG protein co-treated with mercuric bromide co-treated with the compound co-treated with 4-(5-benzo(1,3)dioxol-5-yl-4-pyridin-2-yl-1H-imidazol-2-yl)benzamide] results in increased expression of MPZL2 mRNA (PMID 27188386)
- [NOG protein co-treated with Phenylmercuric Acetate co-treated with the compound co-treated with 4-(5-benzo(1,3)dioxol-5-yl-4-pyridin-2-yl-1H-imidazol-2-yl)benzamide] results in increased expression of MPZL2 mRNA (PMID 27188386)
- [NOG protein co-treated with Phenylmercuric Acetate co-treated with the compound co-treated with 4-(5-benzo(1,3)dioxol-5-yl-4-pyridin-2-yl-1H-imidazol-2-yl)benzamide] results in increased expression of MPZL3 mRNA (PMID 27188386)
- [NOG protein co-treated with Valproic Acid co-treated with the compound co-treated with 4-(5-benzo(1,3)dioxol-5-yl-4-pyridin-2-yl-1H-imidazol-2-yl)benzamide] results in increased expression of MPZL3 mRNA (PMID 27188386)
- [NOG protein co-treated with Phenylmercuric Acetate co-treated with the compound co-treated with 4-(5-benzo(1,3)dioxol-5-yl-4-pyridin-2-yl-1H-imidazol-2-yl)benzamide] results in decreased expression of MRC2 mRNA (PMID 27188386)
- [NOG protein co-treated with entinostat co-treated with the compound co-treated with 4-(5-benzo(1,3)dioxol-5-yl-4-pyridin-2-yl-1H-imidazol-2-yl)benzamide] results in increased expression of MRGPRF mRNA (PMID 27188386)
- [NOG protein co-treated with mercuric bromide co-treated with the compound co-treated with 4-(5-benzo(1,3)dioxol-5-yl-4-pyridin-2-yl-1H-imidazol-2-yl)benzamide] results in increased expression of MRGPRF mRNA (PMID 27188386)
- [NOG protein co-treated with Phenylmercuric Acetate co-treated with the compound co-treated with 4-(5-benzo(1,3)dioxol-5-yl-4-pyridin-2-yl-1H-imidazol-2-yl)benzamide] results in increased expression of MRGPRF mRNA (PMID 27188386)
- [NOG protein co-treated with Valproic Acid co-treated with the compound co-treated with 4-(5-benzo(1,3)dioxol-5-yl-4-pyridin-2-yl-1H-imidazol-2-yl)benzamide] results in increased expression of MRGPRF mRNA (PMID 27188386)
- [NOG protein co-treated with Valproic Acid co-treated with the compound co-treated with 4-(5-benzo(1,3)dioxol-5-yl-4-pyridin-2-yl-1H-imidazol-2-yl)benzamide] results in increased expression of MRO mRNA (PMID 27188386)
- [NOG protein co-treated with Phenylmercuric Acetate co-treated with the compound co-treated with 4-(5-benzo(1,3)dioxol-5-yl-4-pyridin-2-yl-1H-imidazol-2-yl)benzamide] results in increased expression of MROH1 mRNA (PMID 27188386)
- [NOG protein co-treated with Valproic Acid co-treated with the compound co-treated with 4-(5-benzo(1,3)dioxol-5-yl-4-pyridin-2-yl-1H-imidazol-2-yl)benzamide] results in increased expression of MRPL15 mRNA (PMID 27188386)
- [NOG protein co-treated with mercuric bromide co-treated with the compound co-treated with 4-(5-benzo(1,3)dioxol-5-yl-4-pyridin-2-yl-1H-imidazol-2-yl)benzamide] results in increased expression of MRPL4 mRNA (PMID 27188386)
- [NOG protein co-treated with Phenylmercuric Acetate co-treated with the compound co-treated with 4-(5-benzo(1,3)dioxol-5-yl-4-pyridin-2-yl-1H-imidazol-2-yl)benzamide] results in increased expression of MRPL4 mRNA (PMID 27188386)
- [NOG protein co-treated with Valproic Acid co-treated with the compound co-treated with 4-(5-benzo(1,3)dioxol-5-yl-4-pyridin-2-yl-1H-imidazol-2-yl)benzamide] results in increased expression of MRPL40 mRNA (PMID 27188386)
- [NOG protein co-treated with trichostatin A co-treated with the compound co-treated with 4-(5-benzo(1,3)dioxol-5-yl-4-pyridin-2-yl-1H-imidazol-2-yl)benzamide] results in decreased expression of MRPL50 mRNA (PMID 27188386)
- [NOG protein co-treated with Valproic Acid co-treated with the compound co-treated with 4-(5-benzo(1,3)dioxol-5-yl-4-pyridin-2-yl-1H-imidazol-2-yl)benzamide] results in decreased expression of MRPL50 mRNA (PMID 27188386)
- [NOG protein co-treated with p-Chloromercuribenzoic Acid co-treated with the compound co-treated with 4-(5-benzo(1,3)dioxol-5-yl-4-pyridin-2-yl-1H-imidazol-2-yl)benzamide] results in decreased expression of MRPS14 mRNA (PMID 27188386)
- [NOG protein co-treated with Valproic Acid co-treated with the compound co-treated with 4-(5-benzo(1,3)dioxol-5-yl-4-pyridin-2-yl-1H-imidazol-2-yl)benzamide] results in increased expression of MRRF mRNA (PMID 27188386)
- [NOG protein co-treated with Phenylmercuric Acetate co-treated with the compound co-treated with 4-(5-benzo(1,3)dioxol-5-yl-4-pyridin-2-yl-1H-imidazol-2-yl)benzamide] results in increased expression of MRS2 mRNA (PMID 27188386)
- [NOG protein co-treated with Valproic Acid co-treated with the compound co-treated with 4-(5-benzo(1,3)dioxol-5-yl-4-pyridin-2-yl-1H-imidazol-2-yl)benzamide] results in increased expression of MRS2 mRNA (PMID 27188386)
- [NOG protein co-treated with Valproic Acid co-treated with the compound co-treated with 4-(5-benzo(1,3)dioxol-5-yl-4-pyridin-2-yl-1H-imidazol-2-yl)benzamide] results in decreased expression of MRTFA mRNA (PMID 27188386)
- [NOG protein co-treated with trichostatin A co-treated with the compound co-treated with 4-(5-benzo(1,3)dioxol-5-yl-4-pyridin-2-yl-1H-imidazol-2-yl)benzamide] results in decreased expression of MSANTD3 mRNA (PMID 27188386)
- [NOG protein co-treated with Valproic Acid co-treated with the compound co-treated with 4-(5-benzo(1,3)dioxol-5-yl-4-pyridin-2-yl-1H-imidazol-2-yl)benzamide] results in decreased expression of MSANTD4 mRNA (PMID 27188386)
- [NOG protein co-treated with Phenylmercuric Acetate co-treated with the compound co-treated with 4-(5-benzo(1,3)dioxol-5-yl-4-pyridin-2-yl-1H-imidazol-2-yl)benzamide] results in decreased expression of MSH6 mRNA (PMID 27188386)
- [NOG protein co-treated with Valproic Acid co-treated with the compound co-treated with 4-(5-benzo(1,3)dioxol-5-yl-4-pyridin-2-yl-1H-imidazol-2-yl)benzamide] results in decreased expression of MSI2 mRNA (PMID 27188386)
- [NOG protein co-treated with Phenylmercuric Acetate co-treated with the compound co-treated with 4-(5-benzo(1,3)dioxol-5-yl-4-pyridin-2-yl-1H-imidazol-2-yl)benzamide] results in decreased expression of MSL1 mRNA (PMID 27188386)
- [NOG protein co-treated with trichostatin A co-treated with the compound co-treated with 4-(5-benzo(1,3)dioxol-5-yl-4-pyridin-2-yl-1H-imidazol-2-yl)benzamide] results in decreased expression of MSL1 mRNA (PMID 27188386)
- [NOG protein co-treated with Valproic Acid co-treated with the compound co-treated with 4-(5-benzo(1,3)dioxol-5-yl-4-pyridin-2-yl-1H-imidazol-2-yl)benzamide] results in decreased expression of MSL1 mRNA (PMID 27188386)
- [NOG protein co-treated with entinostat co-treated with the compound co-treated with 4-(5-benzo(1,3)dioxol-5-yl-4-pyridin-2-yl-1H-imidazol-2-yl)benzamide] results in decreased expression of MSL3 mRNA (PMID 27188386)
- [NOG protein co-treated with Phenylmercuric Acetate co-treated with the compound co-treated with 4-(5-benzo(1,3)dioxol-5-yl-4-pyridin-2-yl-1H-imidazol-2-yl)benzamide] results in decreased expression of MSL3 mRNA (PMID 27188386)
- [NOG protein co-treated with trichostatin A co-treated with the compound co-treated with 4-(5-benzo(1,3)dioxol-5-yl-4-pyridin-2-yl-1H-imidazol-2-yl)benzamide] results in decreased expression of MSL3 mRNA (PMID 27188386)
- [NOG protein co-treated with Valproic Acid co-treated with the compound co-treated with 4-(5-benzo(1,3)dioxol-5-yl-4-pyridin-2-yl-1H-imidazol-2-yl)benzamide] results in decreased expression of MSL3 mRNA (PMID 27188386)
- [NOG protein co-treated with Valproic Acid co-treated with the compound co-treated with 4-(5-benzo(1,3)dioxol-5-yl-4-pyridin-2-yl-1H-imidazol-2-yl)benzamide] results in decreased expression of MSRB2 mRNA (PMID 27188386)
- [NOG protein co-treated with entinostat co-treated with the compound co-treated with 4-(5-benzo(1,3)dioxol-5-yl-4-pyridin-2-yl-1H-imidazol-2-yl)benzamide] results in decreased expression of MSRB3 mRNA (PMID 27188386)
- [NOG protein co-treated with mercuric bromide co-treated with the compound co-treated with 4-(5-benzo(1,3)dioxol-5-yl-4-pyridin-2-yl-1H-imidazol-2-yl)benzamide] results in decreased expression of MSRB3 mRNA (PMID 27188386)
- [NOG protein co-treated with p-Chloromercuribenzoic Acid co-treated with the compound co-treated with 4-(5-benzo(1,3)dioxol-5-yl-4-pyridin-2-yl-1H-imidazol-2-yl)benzamide] results in decreased expression of MSRB3 mRNA (PMID 27188386)
- [NOG protein co-treated with trichostatin A co-treated with the compound co-treated with 4-(5-benzo(1,3)dioxol-5-yl-4-pyridin-2-yl-1H-imidazol-2-yl)benzamide] results in decreased expression of MSRB3 mRNA (PMID 27188386)
- [NOG protein co-treated with Valproic Acid co-treated with the compound co-treated with 4-(5-benzo(1,3)dioxol-5-yl-4-pyridin-2-yl-1H-imidazol-2-yl)benzamide] results in decreased expression of MSS51 mRNA (PMID 27188386)
- [NOG protein co-treated with trichostatin A co-treated with the compound co-treated with 4-(5-benzo(1,3)dioxol-5-yl-4-pyridin-2-yl-1H-imidazol-2-yl)benzamide] results in decreased expression of MST1L mRNA (PMID 27188386)
- [NOG protein co-treated with belinostat co-treated with the compound co-treated with 4-(5-benzo(1,3)dioxol-5-yl-4-pyridin-2-yl-1H-imidazol-2-yl)benzamide] results in increased expression of MSX1 mRNA (PMID 27188386)
- [NOG protein co-treated with mercuric bromide co-treated with the compound co-treated with 4-(5-benzo(1,3)dioxol-5-yl-4-pyridin-2-yl-1H-imidazol-2-yl)benzamide] results in increased expression of MSX1 mRNA (PMID 27188386)
- [NOG protein co-treated with Panobinostat co-treated with the compound co-treated with 4-(5-benzo(1,3)dioxol-5-yl-4-pyridin-2-yl-1H-imidazol-2-yl)benzamide] results in increased expression of MSX1 mRNA (PMID 27188386)
- [NOG protein co-treated with p-Chloromercuribenzoic Acid co-treated with the compound co-treated with 4-(5-benzo(1,3)dioxol-5-yl-4-pyridin-2-yl-1H-imidazol-2-yl)benzamide] results in increased expression of MSX1 mRNA (PMID 27188386)
- [NOG protein co-treated with Phenylmercuric Acetate co-treated with the compound co-treated with 4-(5-benzo(1,3)dioxol-5-yl-4-pyridin-2-yl-1H-imidazol-2-yl)benzamide] results in increased expression of MSX1 mRNA (PMID 27188386)
- [NOG protein co-treated with trichostatin A co-treated with the compound co-treated with 4-(5-benzo(1,3)dioxol-5-yl-4-pyridin-2-yl-1H-imidazol-2-yl)benzamide] results in increased expression of MSX1 mRNA (PMID 27188386)
- [NOG protein co-treated with Valproic Acid co-treated with the compound co-treated with 4-(5-benzo(1,3)dioxol-5-yl-4-pyridin-2-yl-1H-imidazol-2-yl)benzamide] results in increased expression of MSX1 mRNA (PMID 27188386)
- [NOG protein co-treated with Vorinostat co-treated with the compound co-treated with 4-(5-benzo(1,3)dioxol-5-yl-4-pyridin-2-yl-1H-imidazol-2-yl)benzamide] results in increased expression of MSX1 mRNA (PMID 27188386)
- [NOG protein co-treated with belinostat co-treated with the compound co-treated with 4-(5-benzo(1,3)dioxol-5-yl-4-pyridin-2-yl-1H-imidazol-2-yl)benzamide] results in increased expression of MSX2 mRNA (PMID 27188386)
- [NOG protein co-treated with mercuric bromide co-treated with the compound co-treated with 4-(5-benzo(1,3)dioxol-5-yl-4-pyridin-2-yl-1H-imidazol-2-yl)benzamide] results in increased expression of MSX2 mRNA (PMID 27188386)
- [NOG protein co-treated with methylmercuric chloride co-treated with the compound co-treated with 4-(5-benzo(1,3)dioxol-5-yl-4-pyridin-2-yl-1H-imidazol-2-yl)benzamide] results in increased expression of MSX2 mRNA (PMID 27188386)
- [NOG protein co-treated with Panobinostat co-treated with the compound co-treated with 4-(5-benzo(1,3)dioxol-5-yl-4-pyridin-2-yl-1H-imidazol-2-yl)benzamide] results in increased expression of MSX2 mRNA (PMID 27188386)
- [NOG protein co-treated with p-Chloromercuribenzoic Acid co-treated with the compound co-treated with 4-(5-benzo(1,3)dioxol-5-yl-4-pyridin-2-yl-1H-imidazol-2-yl)benzamide] results in increased expression of MSX2 mRNA (PMID 27188386)
- [NOG protein co-treated with Phenylmercuric Acetate co-treated with the compound co-treated with 4-(5-benzo(1,3)dioxol-5-yl-4-pyridin-2-yl-1H-imidazol-2-yl)benzamide] results in increased expression of MSX2 mRNA (PMID 27188386)
- [NOG protein co-treated with trichostatin A co-treated with the compound co-treated with 4-(5-benzo(1,3)dioxol-5-yl-4-pyridin-2-yl-1H-imidazol-2-yl)benzamide] results in increased expression of MSX2 mRNA (PMID 27188386)
- [NOG protein co-treated with Valproic Acid co-treated with the compound co-treated with 4-(5-benzo(1,3)dioxol-5-yl-4-pyridin-2-yl-1H-imidazol-2-yl)benzamide] results in increased expression of MSX2 mRNA (PMID 27188386)
- [NOG protein co-treated with mercuric bromide co-treated with the compound co-treated with 4-(5-benzo(1,3)dioxol-5-yl-4-pyridin-2-yl-1H-imidazol-2-yl)benzamide] results in increased expression of MT1E mRNA (PMID 27188386)
- [NOG protein co-treated with p-Chloromercuribenzoic Acid co-treated with the compound co-treated with 4-(5-benzo(1,3)dioxol-5-yl-4-pyridin-2-yl-1H-imidazol-2-yl)benzamide] results in increased expression of MT1E mRNA (PMID 27188386)
- [NOG protein co-treated with Phenylmercuric Acetate co-treated with the compound co-treated with 4-(5-benzo(1,3)dioxol-5-yl-4-pyridin-2-yl-1H-imidazol-2-yl)benzamide] results in increased expression of MT1E mRNA (PMID 27188386)
- [NOG protein co-treated with Valproic Acid co-treated with the compound co-treated with 4-(5-benzo(1,3)dioxol-5-yl-4-pyridin-2-yl-1H-imidazol-2-yl)benzamide] results in increased expression of MT1E mRNA (PMID 27188386)
- [NOG protein co-treated with mercuric bromide co-treated with the compound co-treated with 4-(5-benzo(1,3)dioxol-5-yl-4-pyridin-2-yl-1H-imidazol-2-yl)benzamide] results in increased expression of MT1F mRNA (PMID 27188386)
- [NOG protein co-treated with p-Chloromercuribenzoic Acid co-treated with the compound co-treated with 4-(5-benzo(1,3)dioxol-5-yl-4-pyridin-2-yl-1H-imidazol-2-yl)benzamide] results in increased expression of MT1F mRNA (PMID 27188386)
- [NOG protein co-treated with Phenylmercuric Acetate co-treated with the compound co-treated with 4-(5-benzo(1,3)dioxol-5-yl-4-pyridin-2-yl-1H-imidazol-2-yl)benzamide] results in increased expression of MT1F mRNA (PMID 27188386)
- [NOG protein co-treated with Valproic Acid co-treated with the compound co-treated with 4-(5-benzo(1,3)dioxol-5-yl-4-pyridin-2-yl-1H-imidazol-2-yl)benzamide] results in increased expression of MT1F mRNA (PMID 27188386)
- [NOG protein co-treated with mercuric bromide co-treated with the compound co-treated with 4-(5-benzo(1,3)dioxol-5-yl-4-pyridin-2-yl-1H-imidazol-2-yl)benzamide] results in increased expression of MT1G mRNA (PMID 27188386)
- [NOG protein co-treated with p-Chloromercuribenzoic Acid co-treated with the compound co-treated with 4-(5-benzo(1,3)dioxol-5-yl-4-pyridin-2-yl-1H-imidazol-2-yl)benzamide] results in increased expression of MT1G mRNA (PMID 27188386)
- [NOG protein co-treated with Phenylmercuric Acetate co-treated with the compound co-treated with 4-(5-benzo(1,3)dioxol-5-yl-4-pyridin-2-yl-1H-imidazol-2-yl)benzamide] results in increased expression of MT1G mRNA (PMID 27188386)
- [NOG protein co-treated with Valproic Acid co-treated with the compound co-treated with 4-(5-benzo(1,3)dioxol-5-yl-4-pyridin-2-yl-1H-imidazol-2-yl)benzamide] results in increased expression of MT1G mRNA (PMID 27188386)
- [NOG protein co-treated with mercuric bromide co-treated with the compound co-treated with 4-(5-benzo(1,3)dioxol-5-yl-4-pyridin-2-yl-1H-imidazol-2-yl)benzamide] results in increased expression of MT1H mRNA (PMID 27188386)
- [NOG protein co-treated with p-Chloromercuribenzoic Acid co-treated with the compound co-treated with 4-(5-benzo(1,3)dioxol-5-yl-4-pyridin-2-yl-1H-imidazol-2-yl)benzamide] results in increased expression of MT1H mRNA (PMID 27188386)
- [NOG protein co-treated with Phenylmercuric Acetate co-treated with the compound co-treated with 4-(5-benzo(1,3)dioxol-5-yl-4-pyridin-2-yl-1H-imidazol-2-yl)benzamide] results in increased expression of MT1H mRNA (PMID 27188386)
- [NOG protein co-treated with Valproic Acid co-treated with the compound co-treated with 4-(5-benzo(1,3)dioxol-5-yl-4-pyridin-2-yl-1H-imidazol-2-yl)benzamide] results in increased expression of MT1H mRNA (PMID 27188386)

Compound: dorsomorphin (MeSH C516138)
